Invasive Pneumococcal Disease, Recurrent Isolated, 1
Organism: Homo sapiens
Source: DisGeNet, disease

Members (2):
IRAK4, TIRAP